# RETSAT
Organism: Homo sapiens
Identifier: Q6NUM9
Protein name: All-trans-retinol 13,14-reductase

Regulation collected from pathway and interaction resources:
PPARA (Peroxisome proliferator-activated receptor alpha) induces transcription of RETSAT [ExTRI, NTNU.Curated; PMID 21568859]

Intercellular roles and location: intracellular, transmembrane